Left side:
- 3beta-hydroxy-5alpha-androstan-17-one [epiandrosterone]: CHEBI:541975; formula C19H30O2, charge 0; SMILES C[C@]12CC[C@H](O)C[C@@H]1CC[C@@H]1[C@@H]2CC[C@]2(C)C(=O)CC[C@@H]12
- NADPH [NADPH(4−)]: CHEBI:57783; formula C21H26N7O17P3, charge -4; SMILES NC(=O)C1=CN([C@@H]2O[C@H](COP(=O)([O-])OP(=O)([O-])OC[C@H]3O[C@@H](n4cnc5c(N)ncnc54)[C@H](OP(=O)([O-])[O-])[C@@H]3O)[C@@H](O)[C@H]2O)C=CC1
- H(+) [hydron]: CHEBI:15378; formula H, charge 1; SMILES [H+]
Right side:
- 5alpha-androstane-3beta,17beta-diol [5α-androstane-3β,17β-diol]: CHEBI:18329; formula C19H32O2, charge 0; SMILES C[C@]12CC[C@H](O)C[C@@H]1CC[C@@H]1[C@@H]2CC[C@]2(C)[C@@H](O)CC[C@@H]12
- NADP(+) [NADP(3−)]: CHEBI:58349; formula C21H25N7O17P3, charge -3; SMILES NC(=O)c1ccc[n+]([C@@H]2O[C@H](COP(=O)([O-])OP(=O)([O-])OC[C@H]3O[C@@H](n4cnc5c(N)ncnc54)[C@H](OP(=O)([O-])[O-])[C@@H]3O)[C@@H](O)[C@H]2O)c1
Reaction SMILES (left to right): [H][C@@]12CC[C@]3([H])[C@]([H])(CC[C@]4(C)C(=O)CC[C@@]34[H])[C@@]1(C)CC[C@H](O)C2.NC(=O)C1=CN([C@@H]2O[C@H](COP(=O)([O-])OP(=O)([O-])OC[C@H]3O[C@@H](N4C=NC5=C4N=CN=C5N)[C@H](OP(=O)([O-])[O-])[C@@H]3O)[C@@H](O)[C@H]2O)C=CC1.[H+]>>[H][C@@]12CC[C@]3([H])[C@]([H])(CC[C@]4(C)[C@@H](O)CC[C@@]34[H])[C@@]1(C)CC[C@H](O)C2.NC(=O)C1=CC=C[N+]([C@@H]2O[C@H](COP(=O)([O-])OP(=O)([O-])OC[C@H]3O[C@@H](N4C=NC5=C4N=CN=C5N)[C@H](OP(=O)([O-])[O-])[C@@H]3O)[C@@H](O)[C@H]2O)=C1
Status: approved, chemically balanced.

Enzymes curated in Swiss-Prot (4 proteins, 4 organisms):
- Danio rerio (Zebrafish) (Brachydanio rerio): hsd17b3, 17-beta-hydroxysteroid dehydrogenase type 3 (Q6QA32; physiological direction left-to-right; experimental; PMID:16216911)
- Homo sapiens (Human): HSD17B3, 17-beta-hydroxysteroid dehydrogenase type 3 (P37058; physiological direction left-to-right; experimental; PMID:16216911)
- Mus musculus (Mouse): Hsd17b3, 17-beta-hydroxysteroid dehydrogenase type 3 (P70385; physiological direction left-to-right; by similarity)
- Rattus norvegicus (Rat): Hsd17b3, 17-beta-hydroxysteroid dehydrogenase type 3 (O54939; physiological direction left-to-right; by similarity)

Literature: PMID:16216911

These participants make up RHEA:53480: 3beta-hydroxy-5alpha-androstan-17-one + NADPH + H(+) = 5alpha-androstane-3beta,17beta-diol + NADP(+)
Gene Ontology function: GO:0072582 17-beta-hydroxysteroid dehydrogenase (NADP+) activity
Specific form of: a 17beta-hydroxy steroid + NADP(+) = a 17-oxo steroid + NADPH + H(+) (RHEA:69284)
